SRPRA (Homo sapiens): relations recorded in Comparative Toxicogenomics Database
Pathway Commons computed the links between genes from records about chemicals. Many just mean that two genes share a chemical or a treatment in the cited papers.

SRPRA has its expression controlled by ESR2 [PMID 20884965]; INS [PMID 28628672].
SRPRA has its state changed by OGA.
SRPRA is affected by 17beta-estradiol [PMID 19167446]; 17beta-hydroxy-5alpha-androstan-3-one [PMID 29581250]; 3,3',5,5'-tetrabromobisphenol A [PMID 31675489]; 3-isobutyl-1-methyl-7H-xanthine [PMID 28628672]; Bisphenol B [PMID 34186270]; CGP 52608 [PMID 28238834]; FR900359 [PMID 37730182]; Resveratrol [PMID 23557933]; Zinc deficiency [PMID 22171008]; acrolein [PMID 32845096]; aflatoxin B1 [PMID 27153756]; aristolochic acid A [PMID 33212167]; bathocuproine disulfonic acid [PMID 15477007]; bisphenol A [PMID 21786754, 25181051, 30903817, 31675489]; bisphenol F [PMID 28628672, 34186270]; cadmium dichloride [PMID 21297351, 26472689]; cyclosporin A [PMID 20106945, 25562108, 27989131]; decabromodiphenyl ether [PMID 31675489]; dexamethasone [PMID 28628672]; dicrotophos [PMID 28302478]; disodium selenite [PMID 18175754]; enzyme inhibitor [PMID 23301498]; geldanamycin [PMID 26705709]; genistein [PMID 20884965]; haloperidol [PMID 34122009].
SRPRA is affected by indometacin [PMID 28628672]; ionomycin [PMID 15477007]; ivermectin [PMID 32959892]; methotrexate [PMID 24449571]; methylparaben [PMID 31745603]; ochratoxin A [PMID 30559759]; ozone [PMID 32845096]; phorbol 13-acetate 12-myristate [PMID 15477007]; pyrrolidine dithiocarbamate [PMID 15477007]; ribonucleotide; temozolomide [PMID 31758290]; tert-butyl hydroperoxide [PMID 15336504]; tetrahydropalmatine [PMID 20109541]; thapsigargin [PMID 22378314]; thimerosal [PMID 27188386]; trichostatin A [PMID 24935251]; tunicamycin [PMID 22378314]; valproic acid [PMID 17963808, 25979313, 29154799].
SRPRA is in a complex with RORA.